Organism: Leptospira biflexa serovar Patoc (strain Patoc 1 / Ames)

Sub-pathway: CoA from (R)-pantothenate
Step 4 of 5: Phosphopantetheine adenylyltransferase, gene coaD (LBF_0086), UniProt B0S9J5, EC 2.7.7.3
  (R)-4'-phosphopantetheine + ATP + H(+) = 3'-dephospho-CoA + diphosphate [RHEA:19801]
  Cofactors: Mg(2+)
  Location: Cytoplasm
  Evidence for the pathway: by sequence model

Pathway: coenzyme A biosynthesis (cofactor biosynthesis) in Leptospira biflexa serovar Patoc (strain Patoc 1 / Ames).
